Organism: Staphylococcus aureus subsp. aureus USA300_TCH1516
Source: Abasy Atlas

Targets (64):
- USA300HOU_0175, capsular polysaccharide biosynthesis protein Cap5M
- Sauraur_010100009981, capsular polysaccharide biosynthesis protein CapE
- USA300HOU_2184, PTS system, lactose-specific IIA component
- USA300HOU_0176, capsular polysaccharide biosynthesis protein Cap5N
- USA300HOU_0171, capsular polysaccharide biosynthesis protein Cap5I
- USA300HOU_0170, capsular polysaccharide biosynthesis protein Cap5H
- Sauraur_010100009986, capsular polysaccharide biosynthesis protein Cap5F
- USA300HOU_0172, capsular polysaccharide biosynthesis protein Cap5J
- USA300HOU_0709, MarR family transcriptional regulator
- ebh (USA300HOU_1372), extracellular matrix binding protein
- USA300HOU_0177, capsular polysaccharide biosynthesis protein Cap5O
- Sauraur_010100000984, PTS family lactose-N,N-diacetylchitobiose-beta-glucoside (lac) porter component IIA
- Sauraur_010100009991, capsular polysaccharide biosynthesis protein Cap5G
- dltA (USA300HOU_0893), D-alanine--D-alanyl carrier protein ligase
- Sauraur_010100010651, D-alanine transfer protein DltD
- Sauraur_010100010656, D-alanine--poly(phosphoribitol) ligase
- Sauraur_010100010671, hypothetical protein
- USA300HOU_0163, capsular polysaccharide biosynthesis protein Cap5A
- Sauraur_010100009961, capsular polysaccharide synthesis enzyme CapB
- Sauraur_010100009966, capsular polysaccharide biosynthesis protein Cap5C
- USA300HOU_0173, capsular polysaccharide synthesis protein Cap5K
- USA300HOU_1817, leukotoxin LukD
- Sauraur_010100004467, accessory gene regulator protein A
- Sauraur_010100006416, capsular polysaccharide biosynthesis protein Cap5L
- Sauraur_010100006431, capsular polysaccharide biosynthesis protein Cap5O
- Sauraur_010100010931, hypothetical protein
- Sauraur_010100012404, sensor histidine kinase LytS
- Sauraur_010100006436, capsular polysaccharide biosynthesis protein Cap5P
- Sauraur_010100012409, response regulator LytR
- Sauraur_010100005382, sensor histidine kinase KdpD
- Sauraur_010100012634, hypothetical protein
- Sauraur_010100008800, possible MarR family transcriptional regulator
- Sauraur_010100000069, UDP-glucose 4-epimerase
- USA300HOU_0140, UDP-glucose 4-epimerase
- USA300HOU_0167, capsular polysaccharide biosynthesis protein Cap5E
- USA300HOU_0164, capsular polysaccharide biosynthesis protein Cap5B
- USA300HOU_0165, capsular polysaccharide biosynthesis protein Cap5C
- Sauraur_010100009996, capsular polysaccharide biosynthesis protein Cap5H
- lrgB (USA300HOU_0274), antiholin-like protein LrgB
- lrgA (USA300HOU_0273), murein hydrolase regulator LrgA
- USA300HOU_0168, capsular polysaccharide biosynthesis protein Cap5F
- USA300HOU_0178, capsular polysaccharide biosynthesis protein Cap5P
- USA300HOU_0351, PTS family porter component IIB
- USA300HOU_2074, sensor histidine kinase KdpD
- Sauraur_010100010666, long-chain-fatty-acid--CoA ligase
- dltC (USA300HOU_0895), D-alanine--poly(phosphoribitol) ligase subunit 2
- Sauraur_010100010001, capsular polysaccharide biosynthesis protein Cap5I
- Sauraur_010100008755, MFS family major facilitator transporter
- Sauraur_010100009956, capsular polysaccharide biosynthesis protein Cap5A
- Sauraur_010100010661, membrane bound O-acyl transferase MBOAT family protein
- USA300HOU_2035, accessory gene regulator protein A
- USA300HOU_0892, hypothetical protein
- Sauraur_010100012704, repressor of toxins Rot
- USA300HOU_0718, major facilitator transporter
- Sauraur_010100006426, capsular polysaccharide biosynthesis protein Cap5N
- USA300HOU_0896, D-alanine transfer protein DltD
- Sauraur_010100012414, murein hydrolase regulator LrgA
- USA300HOU_1753, repressor of toxins Rot
- Sauraur_010100006421, capsular polysaccharide biosynthesis protein Cap5M
- USA300HOU_0272, response regulator LytR
- USA300HOU_0271, sensor histidine kinase LytS
- USA300HOU_0174, capsular polysaccharide biosynthesis protein Cap5L
- USA300HOU_0894, D-alanine transfer protein DltB
- Sauraur_010100012419, murein hydrolase regulator LrgB

Regulon: USA300HOU_1350 regulon
